Transport Outer Membrane in Escherichia coli O157:H7 str. EDL933
Subsystem of iZ_1308, a genome-scale metabolic model of Escherichia coli O157:H7 str. EDL933. It holds 1 reaction and 5 genes.

1. Salmochelin S4 Fe III transport via ton system extracellular
   H+ [periplasm] + Salmochelin-S4-Fe-III [extracellular space] → H+ [cytosol] + Salmochelin-S4-Fe-III [periplasm]
   Genes: (fepA or cirA) and (tonB and exbD and exbB)

Genes: fepA, cirA, tonB, exbD, exbB